Neurobiologic Rationale for Treatment of Apathy in Alzheimer’s Disease With Methylphenidate
Neurobiologic Rationale for Treatment of Apathy in Alzheimer’s Disease With Methylphenidate. Christopher H. van Dyck, et al. Am J Geriatr Psychiatry. ;29(1):51-62. PMC7641967, F3

Dopamine effects on basal ganglia circuitry. The basal ganglia have parallel circuits for the control of movement, cognition, and emotion. The basal ganglia regulate the output of the thalamus, and its ability to excite the cortex. There are two major pathways emanating from the striatum: a Direct pathway that overall excites thalamocortical projections (by inhibiting the inhibitory effects of Gpi/SNr on thalamus), and an Indirect pathway that overall inhibits thalamocortical projections (by a still more complex series of connections). Dopamine facilitates movements, thoughts, and emotions by exciting the Direct pathway via D1R, and inhibiting the Indirect pathway via D2R. DA: dopamine; Thal-Cort: thalamo-cortical; GPe: globus pallidus external segment, GPi: globus pallidus internal segment; SubTh: subthalamic nucleus; SNc: substantia nigra pars compacta; SNr: substantia nigra pars reticulate; VTA: ventral tegmental area.
